EGFR
Columba livia, iPTMnet

Note: the organism is that of the substrates

Substrates (phosphorylation sites) (1):
- LOC102093126 (annexin A1 isoform p37-like): Y21 (UniProt); PMID 1388165
